Target: CERS6
Organism: Homo sapiens
Identifier: Q6ZMG9
Protein name: Ceramide synthase 6

Regulation collected from pathway and interaction resources:
OPRL1 (Nociceptin receptor) acts on CERS6 [Cellinker, HINT, IntAct; PMID 28298427, 33961781]
AGTR1 (Type-1 angiotensin II receptor) acts on CERS6 [Cellinker; PMID 28298427]
CSNK2A1 (Casein kinase II subunit alpha) activates CERS6 [PhosphoSite, SIGNOR; PMID 26887952]
AR (Androgen receptor) regulates transcription of CERS6 [HTRIdb; PMID 20610535]
FOXP3 (Forkhead box protein P3) regulates transcription of CERS6 [HTRIdb; PMID 20554955]
TP73 (Tumor protein p73) regulates transcription of CERS6 [HTRIdb; PMID 21245298]
Phosphorylation at Ser341 by CSNK2A1 [PhosphoSite, SIGNOR; PMID 26887952]
Phosphorylation at Ser345 by CSNK2A1 [PhosphoSite, SIGNOR; PMID 26887952]
Phosphorylation at Ser346 by CSNK2A1 [PhosphoSite, SIGNOR; PMID 26887952]
Phosphorylation at Ser347 by CSNK2A1 [PhosphoSite, SIGNOR; PMID 26887952]

Intercellular roles and location: adhesion, cell adhesion, intracellular, plasma membrane, receptor, transmembrane